Pathway figure: Contribution of miRNAs in the Pathogenesis of Breast Cancer
Paper: Contribution of miRNAs in the Pathogenesis of Breast Cancer. Soudeh Ghafouri-Fard, et al. Front Oncol. 2021;11:768949. PMC8602198, F1
Automatic matches of the figure's words to Homo sapiens gene names (unchecked): SRC, STAT3, STAT1, ENDOG, PTEN, PDK1, BAD, DAXX, FADD, CASP9, BID, MIR567, BAX, XIAP, TRADD, CASP3, ROCK1
Automatic matches of the figure's words to Mus musculus gene names (unchecked): Src, Stat3, Stat1, ras, Endog, Pten, Pdk1, Bad, Daxx, Fasl, Rip, Fadd, Bid, tm, Bax, Xiap, Tradd, Mir218, Mir497, Rock1, Casp7

Caption: A schematic diagram of the role of miRNAs in triggering the mitochondrial cascade of apoptosis in human breast cancer. Apoptosis pathway could be activated via both extrinsic and intrinsic cascades. The intrinsic pathway is generally occurring through the release of cytochrome c from the mitochondria and modulates mitochondrial outer membrane permeabilization via Bcl-2 family proteins. The activation of extrinsic cascade could be triggered via ligand binding to death receptor, including DR3, DR4, DR5, Fas, and TNFαR. Following that, caspase proteins have a significant part in cleaving target proteins as well as nuclear lamins to elevate DNA degradation, leading to apoptotic cells undergoing phagocytosis. Furthermore, P53, via triggering the upregulation of various proteins containing Bid, Bax, CD95, Puma, and TRAIL-R2, could get effectively involved in activating intrinsic and extrinsic apoptosis cascades. Therefore, any alterations or abnormalities occurring during apoptotic pathways could considerably contribute to the progression of human diseases, including cancer. Previous studies have authenticated that several miRNAs could have a crucial role in regulating the apoptosis pathway in breast cancer. All the information regarding the role of these miRNAs involved in the modulation of breast tumors can be seen in .
